Candidate Homo sapiens genes, from OCR of the figure and alias matching: LIN28A, CRX, SOX2, CDH1, HSPD1, TPM1, DKK3, KLF4, ITGB1, CTDSP1

Caption: The role of miRNAs in Müller cells on retinal regeneration. During retinal injury or stimulation, the regenerative miRNA expression profile of Müller cells is altered. MiR-200a, miR-200b, miR-143 and miR-145 may be downregulated, causing the upregulation of ascl1a, lin28a, E-cadherin, sox2 and zebrafish to promote Müller cell regeneration. MiR-28 in Müller cells can target the photoreceptor-specific transcription factor CRX, inhibiting Müller cells from transforming into PRCs which further differentiate into photoreceptors. MiR-216a is downregulated in Müller cells; its target H3K79 methyl transferase Dotl is therefore upregulated in proliferative Müller cells and regulates the Wnt/β-Catenin pathway to promote cell reprogramming. The expression of let-7 is downregulated in injured retinas, resulting in the upregulation of regeneration-related genes such as ascl1a, hspd1, lin-28, oct4, pax6b and c-myc. MiR-25 and miR-124 are increased or decreased during injury, respectively, and are predicted to inhibit the transcription factors Klf4, Dkk3, Tpm1, Itgb1 and Ctdsp1, which regulate the reprogramming of Müller cells mediated by ascl1 through the reporter element 1 silencing transcription factor pathway.
Paper: New insights on the role of microRNAs in retinal Müller glial cell function. Weijie Jiang, et al. Br J Ophthalmol. 2024 Mar;108(3):111. PMC10894836, F4
Pathway figure: MiRNAs in Müller cells on retinal regeneration
